Relations of Homo sapiens CACNB3 in Comparative Toxicogenomics Database, through Pathway Commons
Gene-to-gene relations here were derived automatically, often by joining two papers through a shared chemical. They need not mean that one gene acts on the other.

CACNB3 has its expression controlled by INS [PMID 28628672].
CACNB3 has its state changed by ADIPOQ [PMID 19081562, 23197648]; AKR1C3 [PMID 19010312, 20036328, 23197648]; BMP15 [PMID 22366471, 23197648]; BMP2 [PMID 23197648, 23313114]; CGA [PMID 19501113, 20378682, 22451503, 23197648]; CGB3 [PMID 8263139, 18191855, 19368227, 20130263, 22429990, 22461451 and 2 more]; CGB5 [PMID 8263139, 18191855, 19368227, 20130263, 22429990, 22461451 and 2 more]; CGB8 [PMID 8263139, 18191855, 19368227, 20130263, 22429990, 22461451 and 2 more]; COMT [PMID 15288375, 23197648]; CYP19A1 [PMID 9435150, 16024248, 16030167, 16054388, 16569475, 21259292 and 4 more]; CYP1A1 [PMID 23197648, 31374317]; CYP2C19 [PMID 9714305, 23197648]; ESR1 [PMID 16061840, 23197648]; ESRRA [PMID 20351196, 23197648]; FGF8 [PMID 23197648]; FGF9 [PMID 22798350, 23197648]; FSHB [PMID 8263139, 17028438, 18535249, 19081562, 19501113, 22067323 and 12 more]; GDF9 [PMID 22366471, 23197648]; HSD17B1 [PMID 16054388, 18855374, 23197648]; HSD17B12 [PMID 16166196, 17280614, 17641292, 23197648]; HSD17B2 [PMID 16054388, 23197648]; HSD17B4 [PMID 16054388, 23197648]; HSD17B7 [PMID 16054388, 23197648]; IGF1 [PMID 17656051, 19081562, 21239528, 21315524, 22798350, 23152920 and 2 more]; IGF2 [PMID 23197648, 24055520].
CACNB3 has its state changed by LHB [PMID 8263139, 19394185, 23197648, 23433069]; NAMPT [PMID 23197648, 23315983]; PRL [PMID 2943108, 12650681, 23197648]; SULT1E1 [PMID 23197648]; TGFB1 [PMID 18635743, 23197648]; TNF [PMID 16030167, 23197648].
CACNB3 is affected by 17beta-estradiol [PMID 23197648]; 3-isobutyl-1-methyl-7H-xanthine [PMID 28628672]; 5-aza-2'-deoxycytidine [PMID 23300844]; FR900359 [PMID 37730182]; N(alpha)-methyl-L-tryptophan [PMID 31054353]; N-methyl-4-phenylpyridinium [PMID 25234470]; O-methyleugenol [PMID 32234424]; U0126 [PMID 12710931]; benzo[a]pyrene [PMID 22228805, 27901495, 32234424, 32417428]; bisphenol A [PMID 23197648, 25181051, 29275510, 31601247, 32156529]; bisphenol F [PMID 28628672]; cisplatin [PMID 23300844]; dexamethasone [PMID 28628672]; doxorubicin [PMID 29803840]; fulvestrant [PMID 31601247]; indometacin [PMID 28628672]; potassium chromate [PMID 22714537]; sodium arsenite [PMID 28589171]; trichostatin A [PMID 28542535]; valproic acid [PMID 25979313, 29154799].
CACNB3 is in a complex with CACNA1C; CACNA1E; CACNA2D4.